Leflunomide (JAN/USP/INN)
KEGG drug D00749
Also called: Arava (TN)

Properties
- Formula: C12H9F3N2O2
- Exact mass: 270.0616
- Mol weight: 270.21

Efficacy
- Antirheumatic, Dihydroorotate dehydrogenase inhibitor

Diseases
- Active rheumatoid arthritis

Targets
- DHODH

Pathways of the targets
- Pyrimidine metabolism (hsa00240)

Metabolism
- Enzyme: CYP3A4

Interactions
- CYP inhibition: CYP2C9

Class
- Anti-inflammatory
- DG01985  Disease modifying anti-rheumatic drug (DMARD)
- Metabolizing enzyme substrate
- DG01633  CYP3A/CYP3A4 substrate
- DG02913  CYP3A4 substrate
- Metabolizing enzyme inhibitor
- DG01643  CYP2C9 inhibitor

Classification
- Anatomical Therapeutic Chemical (ATC) classification > L ANTINEOPLASTIC AND IMMUNOMODULATING AGENTS > L04 IMMUNOSUPPRESSANTS > L04A IMMUNOSUPPRESSANTS > L04AK Dihydroorotate dehydrogenase (DHODH) inhibitors > L04AK01 Leflunomide
- USP drug classification > Immunological Agents > Immunosuppressants > Antimetabolites, Antiproliferative > Leflunomide
- Therapeutic category of drugs in Japan > 3  Agents affecting metabolism > 39  Other agents affecting metabolism > 399  Miscellaneous > 3999  Others
- Drug groups > Anti-inflammatory > DG01985  Disease modifying anti-rheumatic drug (DMARD)
- Drug groups > Metabolizing enzyme substrate > DG01633  CYP3A/CYP3A4 substrate > DG02913  CYP3A4 substrate
- Drug groups > Metabolizing enzyme inhibitor > DG01643  CYP2C9 inhibitor
- Drug classes > Antirheumatic agent > DG01985  Disease modifying anti-rheumatic drug (DMARD)
- Target-based classification of drugs > Enzymes > Oxidoreductases (EC1) > Dehydrogenases > DHODH
- New drug approvals in Europe [br08329.html] > European public assessment reports (EPAR) authorised medicine
- New drug approvals in Japan [br08318.html] > Drugs with new active ingredients
- Drug metabolizing enzymes and transporters [br08309.html] > Drug metabolizing enzymes

Comment
- Antineoplastic (blocks PDGF receptor function, inhibiting the growth and survival of human tumor cells when administered intravenously), Used in the treatment of rheumatoid arthritis when administered orally
- Same as: C07905
- Therapeutic category: 3999
- ATC code: L04AK01
- Product: D00749<JP/US>

Cross-references
- CAS: 75706-12-6
- PubChem: 7847814
- LigandBox: D00749
- NIKKAJI: J227.599F
